USP36: innate immunity interactions
Curated in InnateDB. Organism: Homo sapiens.

- WDR36 physically associates with USP36 (physical association). anti tag coimmunoprecipitation, epithelial cell, embryonic kidney cell line, PMID 19615732